Pathway figure: Proposed model for the action of both profilin isoforms in different neuronal compartments
Paper: Fine-tuning of neuronal architecture requires two profilin isoforms. Kristin Michaelsen, et al. Proc Natl Acad Sci U S A. 2010 Sep 7;107(36):15780-15785. PMC2936622, F5
Candidate Homo sapiens genes, from OCR of the figure and alias matching: PFN4, PFN3, ACTB, PFN1, ACTA2, PFN2, ACTG2, NGFR, ACTC1, ACTA1, ACTG1

Caption: Proposed model for the action of both profilin isoforms in different neuronal compartments. Interactions of PFN1, PFN2a, and p75NTR shape dendritic and spine morphology during processes of synaptic plasticity. The three proteins react with different signaling pathways to regulate actin assembly. PFN1 preferentially binds to PIP2 (), PFN2a binds with the formin mDia2 (this study), and both interactions stimulate actin assembly, but the actin assembly is directed to different neuronal compartments (single arrows). In contrast, p75NTR negatively controls the ROCK pathway (, ), which modulates spine density and dendritic complexity. Both profilin isoforms and p75NTR communicate with each other (this study, double arrows), and can thus influence each of the pathways. For reasons of clarity, the known direct interactions between profilins and members of the ROCK signaling cascade (RhoA and ROCK) are not included in this scheme.
